EC 3.5.4.32: 8-oxoguanine deaminase

Class: Hydrolases (EC 3.-.-.-) > Acting on carbon-nitrogen bonds, other than peptide bonds (EC 3.5.-.-) > In cyclic amidines (EC 3.5.4.-)
Reaction catalysed:
- 8-oxoguanine + H2O + H(+) = urate + NH4(+)
Rhea reactions: 8-oxoguanine + H2O + H(+) = urate + NH4(+) (RHEA:32067)
Comments:
- 8-oxoguanine is formed via the oxidation of guanine within DNA by reactive oxygen species.
- If uncorrected, this modification leads to the incorporation of 8-oxoG:A mismatches and eventually to G:C to T:A transversions.
Cofactors recorded on its proteins: Zn(2+) (1)
Pathways recorded on its proteins:
- Purine metabolism (1)

Swiss-Prot proteins (1 in 1 organisms):
- Pseudomonas aeruginosa (strain ATCC 15692 / DSM 22644 / CIP 104116 / JCM 14847 / LMG 12228 / 1C / PRS 101 / PAO1): PA0142 (Q9I6Z0)
